1-(9Z)-octadecenoyl-3-hexadecanoyl-sn-glycerol (cpd40642) in ModelSEED biochemistry

formula C37H70O5, charge 0; SMILES CCCCCCCC/C=C\CCCCCCCC(=O)OC[C@@H](O)COC(=O)CCCCCCCCCCCCCCC; InChIKey NBBXPULYBQASLG-OZKTZCCCSA-N

Synonyms: (2S)-2-hydroxy-3-(hexadecanoyloxy)propyl (9Z)-octadec-9-enoate; (2S)-2-hydroxy-3-(palmitoyloxy)propyl (9Z)-octadec-9-enoate; DG[18:1(omega-9)/0:0/16:0]

ChEBI 75867

Formed in:
- H2O + 1,2-di-(9Z)-octadecenoyl-3-hexadecanoyl-sn-glycerol => H+ + Oleate + 1-(9Z)-octadecenoyl-3-hexadecanoyl-sn-glycerol (rxn50809)
- 1,2-(9Z-octadecenoyl)-sn-glycero-3-phosphocholine + 3-hexadecanoyl-sn-glycerol <=> 1-(9Z)-octadecenoyl-3-hexadecanoyl-sn-glycerol + (9Z-octadecenoyl)-sn-glycero-3-phosphocholine (rxn50863)